Compound: Integerressine
KEGG compound C10006

[Properties]
* Formula: C33H38N4O4
* Exact mass: 554.2893
* Mol weight: 554.68

[Cross-references]
* CAS: 17948-40-2
* PubChem: 12192
* ChEBI: 5934
* KNApSAcK: C00002001
* J-GLOBAL: J123.174J
